SIGIRR: innate immunity interactions
Curated in InnateDB. Organism: Homo sapiens.

Complex of 5 interactors (physical association). coimmunoprecipitation, embryonic kidney epithelial cell, kidney, PMID 15866876
Complex of 5 interactors (physical association). coimmunoprecipitation, epithelial cell, embryonic kidney cell line, PMID 15866876
SIGIRR interacts with MYD88 (physical association). coimmunoprecipitation, epithelial cell, lung cancer cell line, PMID 20364327
SIGIRR interacts with PALM3 (physical association). two hybrid, PMID 21187075; anti tag coimmunoprecipitation, epithelial cell, embryonic kidney cell line, PMID 21187075
SIGIRR physically interacts with IRAK1 (physical interaction). anti tag coimmunoprecipitation, colonic adenocarcinoma cell line, PMID 12925853; anti tag coimmunoprecipitation, kidney cell line, PMID 15866876
SIGIRR physically interacts with MYD88 (physical interaction). coimmunoprecipitation, kidney cell line, PMID 15866876
SIGIRR physically interacts with SIGIRR (physical interaction). anti tag coimmunoprecipitation, kidney cell line, PMID 12925853
SIGIRR physically interacts with TLR4 (physical interaction). anti tag coimmunoprecipitation, kidney cell line, PMID 12925853; coimmunoprecipitation, kidney cell line, PMID 15866876
SIGIRR physically interacts with TRAF6 (physical interaction). coimmunoprecipitation, kidney cell line, PMID 12925853; coimmunoprecipitation, kidney cell line, PMID 15866876